Organism: Homo sapiens
Source: CORUM
Cell line: WRO and FTC133 cells
Purification: coimmunoprecipitation
Reference: PMID 28978070

Subunits (3):
- ABI3 (ABI family member 3): ABI gene family member 3
- CYFIP1 (cytoplasmic FMR1 interacting protein 1): Cytoplasmic FMR1-interacting protein 1
- WASF2 (WASP family member 2): Actin-binding protein WASF2

Complex: ABI3-WAVE2-CYFIP1 complex
Functions: regulation of phosphatidylinositol 3-kinase/protein kinase B signal transduction
